Organism: Homo sapiens
Source: PhosphoSitePlus regulatory sites

Modified sites with a known effect (2):
- S44 phosphorylation: AMKFLRAsEEHLKQH | domain NDK | function: molecular association, regulation | protein binding: CFTR (induced) | note: induced by forskolin | PMID 26950439
- H118 phosphorylation: QVGRNIIhGSDSVKS | domain NDK | function: molecular association, regulation; enzymatic activity, induced | protein binding: KCNN4 (induced) | note: H1118F mutant retained it's DNA binding and transcriptional activity in vitro. ; in vivo and in vitro | PMID 17157250; 8132589

Protein: NME2 (NME/NM23 nucleoside diphosphate kinase 2)
Protein type: EC 2.7.13.3; EC 2.7.4.6; KINASE; Kinase, nucleoside diphosphate; Kinase, other; Nuclear receptor co-regulator; Nucleotide Metabolism - purine; Nucleotide Metabolism - pyrimidine; Protein kinase, histidine
UniProt: P22392
